benzamidoxime
Sus scrofa, Comparative Toxicogenomics Database, MeSH C053561

Interactions in context:
- MOCOS protein affects the reduction of benzamidoxime (PMID 16973608)
